One subsystem of iJN1463, a genome-scale metabolic model of Pseudomonas putida KT2440: 2 reactions and 4 genes.

- L-alanine-D-glutamate-meso-2,6-diaminoheptanedioate [periplasm] + ATP [cytosol] + H2O [cytosol] → L-alanine-D-glutamate-meso-2,6-diaminoheptanedioate [cytosol] + ADP [cytosol] + H+ [cytosol] + Phosphate [cytosol]. Tripeptide (LalaDgluMdap) transport via ABC system (periplasm), encoded by yejA or PP_4148 or PP_4149 or yejF.
- L-alanine-D-glutamate-meso-2,6-diaminoheptanedioate-D-alanine [periplasm] + ATP [cytosol] + H2O [cytosol] → L-alanine-D-glutamate-meso-2,6-diaminoheptanedioate-D-alanine [cytosol] + ADP [cytosol] + H+ [cytosol] + Phosphate [cytosol]. Tetrapeptide (LalaDgluMdapDala) transport via ABC system (periplasm), encoded by yejA or PP_4148 or PP_4149 or yejF.

Genes: yejA, PP_4148, PP_4149, yejF

Subsystem: Murein Recycling